Pathway figure: TGFa/EGFR signal pathway may directly or indirectly lead to c-Met, while HGF/c-Met does not affect the phosphorylation of EGFR
Paper: Does hepatocyte growth factor/c-Met signal play synergetic role in lung cancer?. Xiangdong Wang, et al. J Cell Mol Med. 2010 Apr;14(4):833-839. PMC3823115, F1
Candidate Homo sapiens genes, from OCR of the figure and alias matching: HGF, TGFA, EGFR, ANXA1, GAB1

Caption: TGFa/EGFR signal pathway may directly or indirectly lead to c-Met, while HGF/c-Met does not affect the phosphorylation of EGFR. TGFa/EGFR signal was proposed to activate the phosphorylation of c-Met, transcription factor ERK1, cytoskeletal reorganization factor Eps8 and adhesion factor CTNNB, while HGF/c-Met could activate the phosphorylation of endocytotic factor ANXA1, adaptor protein Gab1 and adhesion factors CTNNB and SHP2. Both TGFa/EGFR and HFG/c-Met signal pathways can directly activate CTNNB and indirectly activate the transcription factor Atk through the binding with HER3 or Gab1.
